RGL2, DELLA protein RGL2 (Arabidopsis thaliana)
===============================================

Lipid-related gene in the LIPID MAPS Proteome Database (LMP010113). Gene ID 821251. UniProt Q8GXW1.

Synonyms: RGA-like 2; RGL2; T21P5.13; T21P5_13
Alternate names: DELLA protein RGL2
Summary: Encodes a DELLA protein, a member of the GRAS superfamily of putative transcription factors. DELLA proteins restrain the cell proliferation and expansion that drives plant growth. Negative regulator of the response to GA in controlling seed germination. GA triggers the degradation of RGL2 protein in a process blocked by both proteasome inhibitors and serine/threonine phosphatase inhibitors. The protein undergoes degradation in response to GA via the 26S proteasome. RGL2 may be involved in reducing ROS accumulation in response to stress by up-regulating the transcription of superoxide dismutases. Rapidly degraded in response to GA. Regulates GA-promoted seed germination. Involved in flower and fruit development.
Disruption Phenotype: Higher germination rate in the presence of glucose and at supraoptimal temperature conditions. Rga, gai, rgl1, rgl2 and rgl3 pentuple mutant displays constitutive GA responses even in the absence of GA treatment. {ECO:0000269 PubMed:16916886, ECO:0000269 PubMed:18162586, ECO:0000269 PubMed:23482857}.
Function: Probable transcriptional regulator that acts as a repressor of the gibberellin (GA) signaling pathway. No effect of the BOI proteins on its stability. Probably acts by participating in large multiprotein complexes that repress transcription of GA- inducible genes. Upon GA application, it is degraded by the proteasome, allowing the GA signaling pathway. Acts as a major GA- response repressor of seed germination, including seed thermoinhibition. Promotes the biosynthesis of abscisic acid (ABA), especially in seed coats to maintain seed dormancy. Delays flowering and adult leaf production. Also regulates the floral development, petal, stamen and anther development, by repressing the continued growth of floral organs. Its activity is probably regulated by other phytohormones such as auxin and ethylene. Involved in the regulation of seed dormancy and germination, including glucose-induced delay of seed germination. Promotes salt tolerance. Acts as a repressor of positive regulators of trichome initiation. Required during the flagellin-derived peptide flg22- mediated growth inhibition. Contributes to the susceptibility to the biotrophic pathogen P.syringae pv. tomato and to the resistance to the necrotrophic pathogens B.cinerea A.brassicicola, probably by repressing the SA-defense pathway and preventing cell death. Prevents stress-induced reactive oxygen species (ROS) accumulation (e.g. salt stress) by acting on the ROS scavenging system, and delays ROS-induced cell death, thus promoting stress tolerance. {ECO:0000269 PubMed:11877383, ECO:0000269 PubMed:12610625, ECO:0000269 PubMed:14615596, ECO:0000269 PubMed:14973286, ECO:0000269 PubMed:15128937, ECO:0000269 PubMed:16034591, ECO:0000269 PubMed:16400150, ECO:0000269 PubMed:16916886, ECO:0000269 PubMed:17141619, ECO:0000269 PubMed:17384169, ECO:0000269 PubMed:17704233, ECO:0000269 PubMed:18162586, ECO:0000269 PubMed:18450450, ECO:0000269 PubMed:18450451, ECO:0000269 PubMed:18941053, ECO:0000269 PubMed:20093430, ECO:0000269 PubMed:20956298}.
Induction: Up-regulated transiently following seed imbibition to decline rapidly as germination proceeds; this induction is delayed at supraoptimal temperature conditions (e.g. 34 degrees Celsius). Accumulates in seed coats of dormant seeds where germination does not occur after imbibition. Increased levels upon abscisic acid (ABA) treatment. Down-regulated by norflurazon (NF), an ABA biosynthesis inhibitor. Induced by stress such as glucose, salt or mannitol treatment. {ECO:0000269 PubMed:11877383, ECO:0000269 PubMed:16916886, ECO:0000269 PubMed:17384169, ECO:0000269 PubMed:18162586, ECO:0000269 PubMed:18450450, ECO:0000269 PubMed:18941053, ECO:0000269 PubMed:20956298}.
Ptm: Phosphorylated. Phosphorylation on Tyr residues is required for proteasome-mediated degradation in response to gibberellic acid (GA). Dephosphorylation may be prerequisite for its degradation by the proteasome. {ECO:0000269 PubMed:16167898, ECO:0000269 PubMed:17333251}.
Ptm: Ubiquitinated (Probable). Upon GA application or seed imbibation, it is ubiquitinated by the SCF(GID2) complex, leading to its subsequent degradation. {ECO:0000305}.
Similarity: Belongs to the GRAS family. DELLA subfamily. {ECO:0000305}.
Subcellular Location: Nucleus {ECO:0000269 PubMed:20093430}.
Subunit: Interacts directly with the GID2/SLY1 component of the SCF(GID2) complex. Interacts (via N-terminus) with GID1A, GID1B and GID1C (via N-terminus). Binds to bHLH transcription factors such as PIF1, PIF4, PIF6 and SPT. Interacts with the BOI proteins BOI, BRG1, BRG2 and BRG3. {ECO:0000269 PubMed:15173565, ECO:0000269 PubMed:16709201, ECO:0000269 PubMed:19500306, ECO:0000269 PubMed:20093430, ECO:0000269 PubMed:23482857}.
Tissue Specificity: Predominantly expressed in germinating seeds, flowers and siliques. Only detectable in the inflorescence, with high levels in young flower buds and significant levels in siliques. In imbibed seeds, it is restricted to seed coats, elongating regions of pre-emergent and recently emerged radicles, endosperm (especially micropylar endosperm), and embryonic axis. Not expressed in leaves, bolting stems or roots. {ECO:0000269 PubMed:11877383, ECO:0000269 PubMed:18941053, ECO:0000269 PubMed:19500306, ECO:0000269 PubMed:20093430, ECO:0000269 PubMed:20956298}.
KEGG pathways: Plant hormone signal transduction
GO function: sequence-specific DNA binding transcription factor activity (ISS)
GO process: cell differentiation (IEA); defense response (IEA); flower development (IEA); gibberellic acid mediated signaling pathway (TAS); hyperosmotic salinity response (IGI); jasmonic acid mediated signaling pathway (IGI); negative regulation of gibberellic acid mediated signaling pathway (TAS); negative regulation of seed germination (IMP); regulation of reactive oxygen species metabolic process (IGI); regulation of seed dormancy process (IGI); regulation of seed germination (IGI); response to abscisic acid (IGI); response to ethylene (IGI); response to gibberellin (IEP); response to salt stress (IGI); salicylic acid mediated signaling pathway (IGI); transcription, DNA-templated (IEA)
GO component: nucleus (IDA)
Domains: Transcription factor GRAS; Transcriptional factor DELLA, N-terminal